Metabolic plasticity regulation on tumour microenvironment
Regulative Roles of Metabolic Plasticity Caused by Mitochondrial Oxidative Phosphorylation and Glycolysis on the Initiation and Progression of Tumorigenesis. Nan Niu, et al. Int J Mol Sci. 2023 Apr;24(8). PMC10139088, F5

Effects of metabolic plasticity regulation on tumour microenvironment. The stages of tumour development are also per stage of adapting and transforming for the microenvironment. (A) At the early stage of tumour development, CAAs produced by the death of tumour cells can be taken up by DCs, and CAAs are transmitted to the naive CD8+ T cells and differentiate into effector CD8+ T cells, then recognize the tumour cells and initiate the death of the tumour. This repetitive process is called CIC. The uptake of glucose, glutamine, and other nutrients can be utilized by glycolysis and OXPHOS. At the same time, OXPHOS can produce ROS, causing more damage to the tumour cells and then inducing DNA mutations, which increase its immunogenicity. Moreover, S1P and IL-7 can influence the differentiation of naive CD8+ T cells by S1P-driving OXPHOS and IL-7-driving glycolysis. Differentiated memory CD8+ T cells have better mitochondrial activity, and upon TCR and CD28 stimulation, their glycolytic metabolism can be promoted by activating the PI3K-mTOR-signaling pathway and differentiating into effector T cells. In addition, IFN-γ secreted by Th1 can activate macrophages to develop into M1-type macrophages but is unstable in an acidic microenvironment. NK cells can kill target cells directly, which is closely related to metabolic changes such as the activation of NK cells needed to switch its metabolism from mitochondrial oxidation to glycolysis. (B) In the progression of tumour development, the microenvironment favourable for the tumour was formed. The transition of OXPHOS to glycolysis or lactic acid can reduce cells’ immunogenicity, thus inhibiting the CIC. Excessive lactic acid (LA) produced by glycolysis is the inhibitory molecule of all anti-tumour immune cells, which can be absorbed by Treg cells, then suppressing effector CD8+ T cells. An acidic microenvironment caused by LA can make IFN-γ unstable. Thus, it inhibits the differentiation of Th1 cells and turns to Th2, which antagonizes the differentiation of M1-type macrophages. Except for tumour cells, CAFs are the main source of lactic acid, which is recruited by platelet-derived growth factor (PDGF) secreted through the tumour cells. Moreover, CAFs are the origin of TGF- β, which can induce FBP1 expression. This weakened the glycolytic level of NK cells, thereby inactivating NK cells. Angiogenesis is an important characteristic of tumour cells, and glycolysis contributes to this process. Lactic acid and hypoxia can promote this process by stabilizing HIF-1, VEGF, bFGF, VEGFR2, etc. The formation of vascular buds is crucial in the process of angiogenesis, which is guided and initiated by tip endothelial cells and stalk cells. Glycolysis can promote endothelial cells to compete for “tip” sites and “stalk” sites, and this process is accompanied by the overexpression of the glycolytic regulatory PFKFB3.

Possible Homo sapiens genes, matched automatically to the figure's text: FBP1, CIC, PFKFB3
